Subunit: CSF1R
Organism: Homo sapiens

Complexes listed under this subunit:
1. IL34-CSF1R complex: CSF1R x2, IL34 x2 [ComplexPortal, PDB; PMID 31940023, 30066957, 14755292, 22483114; PDB:4dkd, PDB:4DKD]